Organism: Micromonospora sp. (strain ATCC 39149 / NRRL 15099 / SCC 1413)

Member: UDP-N-acetylmuramoyl-L-alanine--L-glutamate ligase, gene murD2, UniProt C4RJF7, EC 6.3.2.53
  UDP-N-acetyl-alpha-D-muramoyl-L-alanine + L-glutamate + ATP = UDP-N-acetyl-alpha-D-muramoyl-L-alanyl-L-glutamate + ADP + phosphate + H(+) [RHEA:58816] PMID:28294606
  Location: Cytoplasm
  Function: Cell wall formation. Catalyzes the addition of L-glutamate to the nucleotide precursor UDP-N-acetylmuramoyl-L-alanine.
  Evidence for the pathway: curator inference (PMID:28294606)
Member: UDP-N-acetyl-alpha-D-muramoyl-L-alanyl-L-glutamate epimerase, gene murL, UniProt C4RJF8, EC 5.1.1.23
  UDP-N-acetyl-alpha-D-muramoyl-L-alanyl-L-glutamate + ATP + H2O = UDP-N-acetyl-alpha-D-muramoyl-L-alanyl-D-glutamate + AMP + diphosphate + H(+) [RHEA:58812] PMID:28294606
  Evidence for the pathway: curator inference (PMID:28294606)

Pathway: peptidoglycan biosynthesis (cell wall biogenesis) in Micromonospora sp. (strain ATCC 39149 / NRRL 15099 / SCC 1413).
